ModelSEED model template for human. Each reaction is followed by the functional roles that bring it into a model.

ATP + CO2 + NH3 <=> ADP + 2 H+ + Carbamoylphosphate (rxn00114; conditional)
  requires: Carbamate kinase (EC 2.7.2.2)
S-Adenosyl-L-methionine + H+ => CO2 + S-Adenosylmethioninamine (rxn00127; conditional)
  requires: S-adenosylmethionine decarboxylase proenzyme (EC 4.1.1.50), prokaryotic class 1A OR S-adenosylmethionine decarboxylase proenzyme (EC 4.1.1.50), eukaryotic OR S-adenosylmethionine decarboxylase proenzyme (EC 4.1.1.50), prokaryotic class 1B
Putrescine + S-Adenosylmethioninamine => H+ + 5-Methylthioadenosine + Spermidine (rxn01406; conditional)
  requires: Spermidine synthase (EC 2.5.1.16)
H2O + O2 + Spermidine <=> H2O2 + 4-Aminobutanal + 1,3-Propanediamine (rxn01401; conditional)
  requires: spermidine dehydrogenase (EC 1.5.99.6)
H2O + NADP + 4-Aminobutanal => NADPH + 2 H+ + GABA (rxn01459; conditional)
  requires: Aldehyde dehydrogenase (EC 1.2.1.3)
L-Arginine + GABA <=> Ornithine + 4-Guanidinobutanoate (rxn01461; conditional)
2-Oxoglutarate + Ornithine <=> L-Glutamate + L-Glutamate5-semialdehyde (rxn00467; conditional)
  requires: Ornithine aminotransferase (EC 2.6.1.13)
ATP + L-Glutamate <=> ADP + L-Glutamyl 5-phosphate (rxn00179; conditional)
  requires: Glutamate 5-kinase (EC 2.7.2.11)
NADPH + H+ + L-Glutamyl 5-phosphate => NADP + Phosphate + L-Glutamate5-semialdehyde (rxn02373; conditional)
  requires: Gamma-glutamyl phosphate reductase (EC 1.2.1.41)
H2O + NAD + Octopine <=> NADH + Pyruvate + L-Arginine + H+ (rxn00402; conditional)
H2O + L-Arginine => Ornithine + Urea (rxn00394; conditional)
  requires: Arginase (EC 3.5.3.1)
H2O + 2 H+ + Urea => CO2 + 2 NH3 (rxn00101; conditional)
  requires: (Urease alpha subunit (EC 3.5.1.5) AND Urease beta subunit (EC 3.5.1.5) AND Urease gamma subunit (EC 3.5.1.5)) OR (Urease accessory protein UreG AND Urease accessory protein UreD AND Urease accessory protein UreF AND Urease accessory protein UreE)
H2O + NADP + D-Nopaline <=> NADPH + 2-Oxoglutarate + L-Arginine + H+ (rxn00403; conditional)
H2O + L-Arginine => NH3 + Citrulline (rxn00395; conditional)
  requires: Arginine deiminase (EC 3.5.3.6) OR arginine deiminase (EC 3.5.3.6)
Ornithine + Carbamoylphosphate => Phosphate + H+ + Citrulline (rxn01019; conditional)
  requires: Ornithine carbamoyltransferase (EC 2.1.3.3)
H2O + N-Acetylornithine <=> Acetate + Ornithine (rxn00469; conditional)
  requires: Acetylornithine deacetylase (EC 3.5.1.16)
Ornithine + H+ => CO2 + Putrescine (rxn00470; conditional)
  requires: Ornithine decarboxylase (EC 4.1.1.17)
H2O + O2 + Putrescine <=> NH3 + H2O2 + 4-Aminobutanal (rxn00852; conditional)
H2O + NAD + 4-Aminobutanal => NADH + 2 H+ + GABA (rxn01851; conditional)
  requires: Aldehyde dehydrogenase (EC 1.2.1.3) OR 4-aminobutyraldehyde dehydrogenase (EC 1.2.1.19)
ATP + Glycocyamine <=> ADP + H+ + Phosphoguanidinoacetate (rxn01877; conditional)
2-Oxo-5-aminovalerate <=> H2O + H+ + 1-Pyrroline-2-carboxylate (rxn02326; gapfilling)
NAD + L-Proline <=> NADH + 2 H+ + 1-Pyrroline-2-carboxylate (rxn00928; conditional)
  requires: pyrroline-2-carboxylate reductase (EC 1.5.1.1)
NADP + L-Proline <=> NADPH + 2 H+ + 1-Pyrroline-2-carboxylate (rxn00930; conditional)
  requires: pyrroline-2-carboxylate reductase (EC 1.5.1.1)
NAD + trans-4-Hydroxy-L-proline <=> NADH + 2 H+ + 3-Hydroxy-L-1-pyrroline-5-carboxylate (rxn02356; conditional)
  requires: Pyrroline-5-carboxylate reductase (EC 1.5.1.2), ProG-like
NAD + trans-4-Hydroxy-L-proline <=> NADH + 2 H+ + 4-Oxoproline (rxn02355; conditional)
  requires: 4-oxoproline reductase (EC 1.1.1.104)
NADP + trans-4-Hydroxy-L-proline <=> NADPH + 2 H+ + 4-Oxoproline (rxn02357; conditional)
  requires: 4-oxoproline reductase (EC 1.1.1.104)
NADP + trans-4-Hydroxy-L-proline <=> NADPH + 2 H+ + 3-Hydroxy-L-1-pyrroline-5-carboxylate (rxn02358; conditional)
  requires: Pyrroline-5-carboxylate reductase (EC 1.5.1.2), ProG-like
trans-4-Hydroxy-L-proline <=> cis-4-Hydroxy-D-proline (rxn02360; conditional)
  requires: 4-hydroxyproline epimerase (EC 5.1.1.8)
O2 + cis-4-Hydroxy-D-proline => H2O2 + H+ + 1-Pyrroline-4-hydroxy-2-carboxylate (rxn02946; conditional)
  requires: D-amino-acid oxidase (EC 1.4.3.3)
NH3 + 2,5-Dioxopentanoate => H2O + H+ + 1-Pyrroline-4-hydroxy-2-carboxylate (rxn01635; conditional)
  requires: 1-pyrroline-4-hydroxy-2-carboxylate deaminase (EC 3.5.4.22)
FAD + trans-4-Hydroxy-L-proline <=> H+ + FADH2 + 3-Hydroxy-L-1-pyrroline-5-carboxylate (rxn02359; conditional)
  requires: Proline dehydrogenase (EC 1.5.99.8) (Proline oxidase)
trans-L-3-Hydroxyproline <=> H2O + H+ + 1-Pyrroline-2-carboxylate (rxn03037; conditional)
H2O + H+ + 3-Hydroxy-L-1-pyrroline-5-carboxylate <=> L-4-Hydroxyglutamatesemialdehyde (rxn03070; gapfilling)
NADH + 2 H+ + 4-Hydroxy-L-glutamate <=> H2O + NAD + L-4-Hydroxyglutamatesemialdehyde (rxn03424; conditional)
2 H2O + NAD + 3-Hydroxy-L-1-pyrroline-5-carboxylate <=> NADH + H+ + 4-Hydroxy-L-glutamate (rxn03071; conditional)
2 H2O + NADP + 3-Hydroxy-L-1-pyrroline-5-carboxylate <=> NADPH + H+ + 4-Hydroxy-L-glutamate (rxn03072; conditional)
D-Aspartate + 4-Hydroxy-2-oxoglutarate <=> Oxaloacetate + 4-Hydroxy-L-glutamate (rxn03426; conditional)
  requires: D-amino-acid transaminase (EC 2.6.1.21)
H2O + H+ + 1-Pyrroline-4-hydroxy-2-carboxylate <=> 2-Oxo-4-hydroxy-5-aminovalerate (rxn03073; gapfilling)
1-Pyrroline-4-hydroxy-2-carboxylate <=> H2O + Pyrrole-2-carboxylate (rxn03074; gapfilling)
Carbamoylphosphate + N-Acetylornithine => Phosphate + H+ + N-Acetyl-L-citrulline (rxn05012; conditional)
  requires: N-acetylornithine carbamoyltransferase (EC 2.1.3.9)
H2O + N-Acetyl-L-citrulline <=> Acetate + Citrulline (rxn15972; gapfilling)
H2O + N-Acetylputrescine <=> Acetate + Putrescine (rxn00857; conditional)
Acetyl-CoA + Putrescine <=> CoA + H+ + N-Acetylputrescine (rxn00855; conditional)
H2O + O2 + N-Acetylputrescine <=> NH3 + H2O2 + N4-Acetylaminobutanal (rxn02826; conditional)
H2O + NAD + N4-Acetylaminobutanal <=> NADH + 2 H+ + 4-Acetamidobutanoate (rxn03423; conditional)
Acetate + GABA <=> H2O + 4-Acetamidobutanoate (rxn01460; conditional)
2 H2O + NAD + 3-Hydroxy-L-1-pyrroline-5-carboxylate <=> NADH + H+ + L-erythro-4-Hydroxyglutamate (rxn27940; gapfilling)
2-Oxoglutarate + L-erythro-4-Hydroxyglutamate <=> L-Glutamate + D-4-Hydroxy-2-oxoglutarate (rxn15507; gapfilling)
Acetyl-CoA + L-Glutamate => CoA + H+ + N-Acetyl-L-glutamate (rxn00192; conditional)
  requires: N-acetylglutamate synthase (EC 2.3.1.1)
ATP + N-Acetyl-L-glutamate <=> ADP + n-acetylglutamyl-phosphate (rxn01917; conditional)
  requires: Acetylglutamate kinase (EC 2.7.2.8) OR acetylglutamate kinase (EC 2.7.2.8)
NADPH + H+ + n-acetylglutamyl-phosphate => NADP + Phosphate + 2-Acetamido-5-oxopentanoate (rxn02465; conditional)
  requires: N-acetyl-gamma-glutamyl-phosphate reductase (EC 1.2.1.38)
2 H2O + NADP + 3-Hydroxy-L-1-pyrroline-5-carboxylate <=> NADPH + H+ + L-erythro-4-Hydroxyglutamate (rxn32266; gapfilling)
H2O + 3 H+ + Allophanate => 2 CO2 + 2 NH3 (rxn00002; conditional)
  requires: Allophanate hydrolase (EC 3.5.1.54) OR (Allophanate hydrolase 2 subunit 1 (EC 3.5.1.54) AND Allophanate hydrolase 2 subunit 2 (EC 3.5.1.54))
H2O + NAD + L-Glutamate5-semialdehyde => NADH + L-Glutamate + 2 H+ (rxn00183; conditional)
  requires: Delta-1-pyrroline-5-carboxylate dehydrogenase (EC 1.5.1.12)
L-Glutamate + N-Acetylornithine <=> Ornithine + N-Acetyl-L-glutamate (rxn01636; conditional)
  requires: Glutamate N-acetyltransferase (EC 2.3.1.35)
Ornithine => NH3 + L-Proline (rxn00471; conditional)
  requires: Ornithine cyclodeaminase (EC 4.3.1.12)
O2 + 2-Oxoglutarate + L-Proline => CO2 + Succinate + trans-4-Hydroxy-L-proline (rxn00932; conditional)
  requires: Peptidyl prolyl 4-hydroxylase, alpha subunit (EC 1.14.11.2) OR Similar to eukaryotic Peptidyl prolyl 4-hydroxylase, alpha subunit (EC 1.14.11.2)
H2O + N-Succinyl-L-glutamate <=> L-Glutamate + Succinate (rxn00291; conditional)
  requires: Succinylglutamate desuccinylase (EC 3.5.1.96) OR succinylglutamate desuccinylase (EC 3.5.1.96)
ATP + L-Glutamate + Putrescine <=> ADP + Phosphate + H+ + gamma-L-Glutamylputrescine (rxn05123; conditional)
H2O + O2 + gamma-L-Glutamylputrescine <=> NH3 + H2O2 + gamma-glutamyl-gamma-butyraldehyde (rxn05124; conditional)
H2O + NAD + gamma-glutamyl-gamma-butyraldehyde => NADH + 2 H+ + gamma-Glutamyl-GABA (rxn05126; conditional)
  requires: Gamma-glutamyl-aminobutyraldehyde dehydrogenase (EC 1.2.1.-)
H2O + gamma-Glutamyl-GABA <=> L-Glutamate + GABA (rxn05128; conditional)
2-Oxoglutarate + Putrescine <=> L-Glutamate + 4-Aminobutanal (rxn00856; conditional)
  requires: Putrescine aminotransferase (EC 2.6.1.82)
2-Oxoglutarate + N-Acetylornithine <=> L-Glutamate + 2-Acetamido-5-oxopentanoate (rxn01637; conditional)
  requires: Acetylornithine aminotransferase (EC 2.6.1.11) OR Acetylornithine aminotransferase 1 (EC 2.6.1.11)
2-Oxoglutarate + N2-Succinyl-L-ornithine <=> L-Glutamate + N-Succinyl-L-glutamate 5-semialdehyde (rxn02944; conditional)
  requires: Succinylornithine transaminase (EC 2.6.1.81)
H2O + NAD + N-Succinyl-L-glutamate 5-semialdehyde => NADH + 2 H+ + N-Succinyl-L-glutamate (rxn03422; conditional)
  requires: Succinylglutamic semialdehyde dehydrogenase (EC 1.2.1.71)
ATP + L-Arginine <=> ADP + H+ + Phosphoarginine (rxn00396; conditional)
NADPH + O2 + L-Arginine + H+ => H2O + NADP + N-(omega)-Hydroxyarginine (rxn00400; conditional)
  requires: Nitric oxide synthase oxygenase (EC 1.-.-.-)
NADPH + 2 O2 + 2 N-(omega)-Hydroxyarginine <=> 2 H2O + NADP + H+ + 2 Citrulline + 2 NO (rxn14091; conditional)
O2 + L-Arginine <=> H2O + CO2 + 4-Guanidinobutanamide (rxn00401; conditional)
  requires: arginine 2-monooxygenase (EC 1.13.12.1)
H2O + 4-Guanidinobutanamide => NH3 + 4-Guanidinobutanoate (rxn02275; conditional)
  requires: Aliphatic amidase amiE (EC 3.5.1.4)
H2O + 4-Guanidinobutanoate <=> Urea + GABA (rxn01462; conditional)
ATP + Urea + H2CO3 => ADP + Phosphate + H+ + Allophanate (rxn00560; conditional)
  requires: urea carboxylase (EC 6.3.4.6)
L-Arginine + H+ => CO2 + Agmatine (rxn00405; conditional)
  requires: Arginine decarboxylase, catabolic (EC 4.1.1.19) OR Biosynthetic arginine decarboxylase (EC 4.1.1.19) OR Arginine decarboxylase (EC 4.1.1.19)
H2O + Agmatine => Urea + Putrescine (rxn00858; conditional)
  requires: Agmatinase (EC 3.5.3.11)
Pyruvate + Putrescine <=> L-Alanine + 4-Aminobutanal (rxn14077; conditional)
Pyruvate + L-Arginine <=> L-Alanine + 2-Oxo-5-guanidinopentanoate (rxn11731; conditional)
H+ + 2-Oxo-5-guanidinopentanoate <=> CO2 + 4-Guanidinobutanal (rxn02274; conditional)
H2O + NAD + 4-Guanidinobutanal <=> NADH + 2 H+ + 4-Guanidinobutanoate (rxn02273; conditional)
L-Arginine + Succinyl-CoA => CoA + H+ + N2-Succinyl-L-arginine (rxn00601; conditional)
  requires: Arginine N-succinyltransferase (EC 2.3.1.109)
2 H2O + 2 H+ + N2-Succinyl-L-arginine => CO2 + 2 NH3 + N2-Succinyl-L-ornithine (rxn02927; conditional)
  requires: Succinylarginine dihydrolase (EC 3.5.3.23)
Carbamoylphosphate + N2-Succinyl-L-ornithine <=> Phosphate + H+ + N-Succinyl-L-citrulline (rxn14372; conditional)
  requires: N-succinylornithine carbamoyltransferase (EC 2.1.3.11)
H2O + 2 H+ + N-Carbamoylputrescine => CO2 + NH3 + Putrescine (rxn00853; conditional)
  requires: N-carbamoylputrescine amidase (3.5.1.53)
NADPH + H+ + Putrescine + L-Aspartate4-semialdehyde <=> H2O + NADP + Carboxyspermidine (rxn15947; gapfilling)
H+ + Carboxyspermidine => CO2 + Spermidine (rxn15949; gapfilling)
Spermidine + S-Adenosylmethioninamine => H+ + 5-Methylthioadenosine + Spermine (rxn02061; conditional)
  requires: Spermine synthase (EC 2.5.1.22)
H2O + O2 + Spermine <=> H2O2 + Spermidine + 3-Aminopropanal (rxn13388; conditional)
  requires: spermine oxidase (EC 1.5.3.16)
H2O + O2 + Spermidine => H2O2 + Putrescine + 3-Aminopropanal (rxn15946; gapfilling)
Putrescine + Feruloyl-CoA => CoA + H+ + Subaphyllin (rxn16117; gapfilling)
NAD + L-Proline <=> NADH + 2 H+ + 1-Pyrroline-5-carboxylate (rxn00929; conditional)
  requires: Pyrroline-5-carboxylate reductase (EC 1.5.1.2), ProG-like OR Pyrroline-5-carboxylate reductase (EC 1.5.1.2)
L-Proline <=> D-Proline (rxn00933; conditional)
  requires: Proline racemase (EC 5.1.1.4)
O2 + D-Proline => H2O2 + H+ + 1-Pyrroline-2-carboxylate (rxn02071; conditional)
  requires: D-amino-acid oxidase (EC 1.4.3.3)
NADP + L-Proline <=> NADPH + 2 H+ + 1-Pyrroline-5-carboxylate (rxn00931; conditional)
  requires: Pyrroline-5-carboxylate reductase (EC 1.5.1.2), ProG-like OR Pyrroline-5-carboxylate reductase (EC 1.5.1.2) OR Late competence protein ComER, proline oxidase (EC 1.5.1.2)
H2O + Agmatine => NH3 + N-Carbamoylputrescine (rxn01029; conditional)
  requires: Agmatine deiminase (EC 3.5.3.12)
H2O + 2 H+ + N-Carbamoylsarcosine <=> CO2 + NH3 + Sarcosine (rxn01140; conditional)
ATP + Creatine <=> ADP + H+ + Phosphocreatine (rxn01371; conditional)
Phosphocreatine <=> Phosphate + Creatinine (rxn05129; gapfilling)
H2O + Creatinine <=> Creatine (rxn01374; conditional)
5-Aminopentanoate + Lipoate <=> D-Proline + Dihydrolipoate (rxn02029; conditional)
  requires: D-proline reductase, 26 kDa subunit (EC 1.21.4.1) OR D-proline reductase, 45 kDa subunit (EC 1.21.4.1) OR D-proline reductase, 23 kDa subunit (EC 1.21.4.1)
D-Proline + Dihydrolipoate => 5-Aminopentanoate + (R)-Lipoic acid (rxn15368; gapfilling)
H2O + H+ + Creatinine <=> NH3 + N-Methylhydantoin (rxn02090; conditional)
2 H2O + ATP + N-Methylhydantoin <=> ADP + Phosphate + 2 H+ + N-Carbamoylsarcosine (rxn02281; conditional)
L-Glutamate5-semialdehyde => H2O + H+ + 1-Pyrroline-5-carboxylate (rxn02374; spontaneous)
FAD + L-Proline <=> H+ + FADH2 + 1-Pyrroline-5-carboxylate (rxn09188; conditional)
  requires: Proline dehydrogenase (EC 1.5.99.8) (Proline oxidase)
H2O + NADP + gamma-glutamyl-gamma-butyraldehyde => NADPH + 2 H+ + gamma-Glutamyl-GABA (rxn05127; conditional)
  requires: Gamma-glutamyl-aminobutyraldehyde dehydrogenase (EC 1.2.1.-)
D-4-Hydroxy-2-oxoglutarate <=> Pyruvate + Glyoxalate (rxn15044; gapfilling)
NADPH + H+ + L-Aspartate4-semialdehyde + 1,3-Propanediamine <=> H2O + NADP + Carboxynorspermidine (rxn15948; gapfilling)
Carboxynorspermidine => CO2 + Bis(3-aminopropyl)amine (rxn15950; gapfilling)
Agmatine + Feruloyl-CoA => CoA + H+ + Feruloylagmatine (rxn16115; gapfilling)
D-Proline + A <=> 1-Pyrroline-2-carboxylate + AH2 (rxn16338; gapfilling)
H2O + NAD + L-4-Hydroxyglutamatesemialdehyde <=> NADH + 2 H+ + L-erythro-4-Hydroxyglutamate (rxn30330; gapfilling)

Name of this pathway: Arginine and proline metabolism